Organism: Homo sapiens
Category: Metabolite Pathway / Metabolic

## Description
Sodium camphorsulfonate is a drug that is not metabolized by the human body as determined by current research and biotransformer analysis. Sodium camphorsulfonate passes through the liver and is then excreted from the body mainly through the kidney.

## Proteins
Solute carrier organic anion transporter family member 1B1 (SLCO1B1, Q9Y6L6)

## Compounds and other labels in the diagram
Liver; Sodium

## References
PMID 29126136, PMID 10358072, PMID 10601278, PMID 10644574

Pathway: Sodium camphorsulfonate Drug Metabolism (SMP0130578, PW132246)